sodium arsenate (part 3 of 5)
Homo sapiens, Comparative Toxicogenomics Database, MeSH C009277

- [sodium arsenate results in increased abundance of Arsenic] which results in increased expression of GSTO2 mRNA (PMID 33434570)
- nobiletin inhibits the reaction [sodium arsenate results in decreased expression of GTF2F2 protein] (PMID 38348393)
- nobiletin inhibits the reaction [sodium arsenate results in decreased expression of GTF3C1 protein] (PMID 38348393)
- [sodium arsenate results in increased abundance of Arsenic] which results in decreased expression of H19 mRNA (PMID 32525701)
- [sodium arsenate results in increased abundance of Arsenic] which results in decreased expression of H2AC6 mRNA (PMID 32525701)
- nobiletin inhibits the reaction [sodium arsenate results in decreased expression of HADHB protein] (PMID 38348393)
- [sodium arsenate results in increased abundance of Arsenic] which results in decreased expression of HAL mRNA (PMID 32525701)
- [sodium arsenate results in increased abundance of Arsenic] which results in increased expression of HAS2 mRNA (PMID 32525701)
- [sodium arsenate results in increased abundance of Arsenic] which results in decreased expression of HCP5 mRNA (PMID 32525701)
- [sodium arsenate results in increased abundance of Arsenic] which results in decreased expression of HDDC3 mRNA (PMID 32525701)
- nobiletin inhibits the reaction [sodium arsenate results in increased expression of HECTD1 protein] (PMID 38348393)
- [sodium arsenate results in increased abundance of Arsenic] which results in increased expression of HES4 mRNA (PMID 32525701)
- [sodium arsenate results in increased abundance of Arsenic] which results in increased expression of HIPK2 mRNA (PMID 32525701)
- [sodium arsenate results in increased abundance of Arsenic] which results in increased expression of HK2 mRNA (PMID 32525701)
- [sodium arsenate results in increased abundance of Arsenic] which results in increased expression of HK2P1 mRNA (PMID 32525701)
- [sodium arsenate results in increased abundance of Arsenic] which results in increased expression of HLA-G mRNA (PMID 32525701)
- nobiletin inhibits the reaction [sodium arsenate results in decreased expression of HMGB1 protein] (PMID 38348393)
- NFE2L2 protein affects the reaction [[sodium arsenate results in increased abundance of Arsenic] which results in increased expression of HMOX1 protein] (PMID 32525701)
- nobiletin inhibits the reaction [sodium arsenate results in increased expression of HMOX1 mRNA] (PMID 38348393)
- nobiletin inhibits the reaction [sodium arsenate results in increased expression of HMOX1 protein] (PMID 38348393)
- [sodium arsenate results in increased abundance of Arsenic] which results in increased expression of HMOX1 mRNA (PMID 32525701, 33434570)
- [sodium arsenate results in increased abundance of Arsenic] which results in increased expression of HMOX1 protein (PMID 32525701, 33434570)
- SQSTM1 protein affects the reaction [[sodium arsenate results in increased abundance of Arsenic] which results in increased expression of HMOX1 protein] (PMID 32525701)
- nobiletin inhibits the reaction [sodium arsenate results in decreased expression of HNRNPA0 protein] (PMID 38348393)
- nobiletin inhibits the reaction [sodium arsenate results in decreased expression of HNRNPA3 protein] (PMID 38348393)
- nobiletin inhibits the reaction [sodium arsenate results in decreased expression of HNRNPAB protein] (PMID 38348393)
- nobiletin inhibits the reaction [sodium arsenate results in decreased expression of HNRNPC protein] (PMID 38348393)
- nobiletin inhibits the reaction [sodium arsenate results in decreased expression of HNRNPD protein] (PMID 38348393)
- nobiletin inhibits the reaction [sodium arsenate results in decreased expression of HNRNPF protein] (PMID 38348393)
- nobiletin inhibits the reaction [sodium arsenate results in decreased expression of HNRNPL protein] (PMID 38348393)
- [sodium arsenate results in increased abundance of Arsenic] which results in decreased expression of HOPX mRNA (PMID 32525701)
- [sodium arsenate results in increased abundance of Arsenic] which results in decreased expression of HPGD mRNA (PMID 32525701)
- [sodium arsenate results in increased abundance of Arsenic] which results in decreased expression of HPSE mRNA (PMID 32525701)
- [sodium arsenate results in increased abundance of Arsenic] which results in increased expression of HROB mRNA (PMID 32525701)
- [sodium arsenate results in increased abundance of Arsenic] which results in increased expression of HS3ST2 mRNA (PMID 32525701)
- [sodium arsenate results in increased abundance of Arsenic] which results in increased expression of HSD17B2 mRNA (PMID 32525701)
- [sodium arsenate results in increased abundance of Arsenic] which results in decreased expression of HSD17B8 mRNA (PMID 32525701)
- nobiletin inhibits the reaction [sodium arsenate results in increased expression of HSPA1A mRNA] (PMID 38348393)
- [sodium arsenate results in increased abundance of Arsenic] which results in increased expression of HSPA1A mRNA (PMID 32525701)
- [sodium arsenate results in increased abundance of Arsenic] which results in increased expression of HSPA1B mRNA (PMID 32525701)
- [sodium arsenate results in increased abundance of Arsenic] which results in decreased expression of HSPA2 mRNA (PMID 32525701)
- nobiletin inhibits the reaction [sodium arsenate results in decreased expression of HSPA5 protein] (PMID 38348393)
- nobiletin inhibits the reaction [sodium arsenate results in increased expression of HSPA8 mRNA] (PMID 38348393)
- [sodium arsenate results in increased abundance of Arsenic] which results in decreased expression of HSPB1P1 mRNA (PMID 32525701)
- [sodium arsenate results in increased abundance of Arsenic] which results in decreased expression of HSPB8 mRNA (PMID 32525701)
- nobiletin inhibits the reaction [sodium arsenate results in increased expression of IBA57 protein] (PMID 38348393)
- [sodium arsenate results in increased abundance of Arsenic] which results in decreased expression of ID2 mRNA (PMID 32525701)
- [sodium arsenate results in increased abundance of Arsenic] which results in decreased expression of IDE mRNA (PMID 32525701)
- [sodium arsenate results in increased abundance of Arsenic] which results in decreased expression of IDNK mRNA (PMID 32525701)
- [sodium arsenate results in increased abundance of Arsenic] which results in decreased expression of IFFO2 mRNA (PMID 32525701)
- [sodium arsenate results in increased abundance of Arsenic] which results in increased expression of IGF2BP2 mRNA (PMID 32525701)
- [sodium arsenate results in increased abundance of Arsenic] which results in decreased expression of IGFBP5 mRNA (PMID 32525701)
- [sodium arsenate results in increased abundance of Arsenic] which results in increased expression of IGFBP7 mRNA (PMID 32525701)
- [sodium arsenate results in increased abundance of Arsenic] which results in decreased expression of IGFL2 mRNA (PMID 32525701)
- [sodium arsenate results in increased abundance of Arsenic] which results in decreased expression of IGFL3 mRNA (PMID 32525701)
- METTL3 protein promotes the reaction [sodium arsenate results in decreased expression of IL10 protein] (PMID 35363433)
- [sodium arsenate results in increased abundance of Arsenic] which results in increased expression of IL13RA2 mRNA (PMID 32525701)
- METTL3 protein promotes the reaction [sodium arsenate results in increased expression of IL17A protein] (PMID 35363433)
- [sodium arsenate results in increased abundance of Arsenic] which results in increased expression of IL1RL1 mRNA (PMID 32525701)
- [sodium arsenate results in increased abundance of Arsenic] which results in decreased expression of IL20RA mRNA (PMID 32525701)
- [sodium arsenate results in increased abundance of Arsenic] which results in decreased expression of IL22RA1 mRNA (PMID 32525701)
- [sodium arsenate results in increased abundance of Arsenic] which results in decreased expression of IL36G mRNA (PMID 32525701)
- [sodium arsenate results in increased abundance of Arsenic] which results in decreased expression of IL36RN mRNA (PMID 32525701)
- [sodium arsenate results in increased abundance of Arsenic] which results in decreased expression of IL37 mRNA (PMID 32525701)
- METTL3 protein promotes the reaction [sodium arsenate results in increased expression of IL6 protein] (PMID 35363433)
- [sodium arsenate results in increased abundance of Arsenic] which results in decreased expression of IMPA2 mRNA (PMID 32525701)
- [sodium arsenate results in increased abundance of Arsenic] which results in increased expression of INPP4B mRNA (PMID 32525701)
- [sodium arsenate results in increased abundance of Arsenic] which results in decreased expression of IQCK mRNA (PMID 32525701)
- [sodium arsenate results in increased abundance of Arsenic] which results in increased expression of IRS1 mRNA (PMID 32525701)
- [sodium arsenate results in increased abundance of Arsenic] which results in increased expression of ITGA5 mRNA (PMID 32525701)
- [sodium arsenate results in increased abundance of Arsenic] which results in increased expression of ITPKA mRNA (PMID 32525701)
- [sodium arsenate results in increased abundance of Arsenic] which results in decreased expression of IVL mRNA (PMID 32525701)
- [sodium arsenate results in increased abundance of Arsenic] which results in increased expression of IZUMO4 mRNA (PMID 32525701)
- [sodium arsenate results in increased abundance of Arsenic] which results in decreased expression of JAM3 mRNA (PMID 32525701)
- [sodium arsenate results in increased abundance of Arsenic] which results in increased expression of JMJD6 mRNA (PMID 32525701)
- [sodium arsenate results in increased abundance of arsenic acid] which results in increased expression of JMY mRNA (PMID 38630284)
- [sodium arsenate results in increased abundance of Arsenic] which results in increased expression of JPH1 mRNA (PMID 32525701)
- [sodium arsenate results in increased abundance of Arsenic] which results in decreased expression of JUP mRNA (PMID 32525701)
- [sodium arsenate results in increased abundance of Arsenic] which results in increased expression of KCNIP3 mRNA (PMID 32525701)
- [sodium arsenate results in increased abundance of Arsenic] which results in decreased expression of KCNMB4 mRNA (PMID 32525701)
- [sodium arsenate results in increased abundance of Arsenic] which results in increased expression of KIF17 mRNA (PMID 32525701)
- [sodium arsenate results in increased abundance of Arsenic] which results in increased expression of KIF18B mRNA (PMID 32525701)
- [sodium arsenate results in increased abundance of Arsenic] which results in increased expression of KISS1R mRNA (PMID 32525701)
- [sodium arsenate results in increased abundance of Arsenic] which results in decreased expression of KLF2 mRNA (PMID 32525701)
- [sodium arsenate results in increased abundance of Arsenic] which results in increased expression of KLHL21 mRNA (PMID 32525701)
- [sodium arsenate results in increased abundance of Arsenic] which results in decreased expression of KLK10 mRNA (PMID 32525701)
- [sodium arsenate results in increased abundance of Arsenic] which results in decreased expression of KLK3 mRNA (PMID 32525701)
- [sodium arsenate results in increased abundance of Arsenic] which results in decreased expression of KLK6 mRNA (PMID 32525701)
- [sodium arsenate results in increased abundance of Arsenic] which results in decreased expression of KLK7 mRNA (PMID 32525701)
- [sodium arsenate results in increased abundance of Arsenic] which results in decreased expression of KLK8 mRNA (PMID 32525701)
- [sodium arsenate results in increased abundance of Arsenic] which results in decreased expression of KLK9 mRNA (PMID 32525701)
- [sodium arsenate results in increased abundance of Arsenic] which results in decreased expression of KPLCE mRNA (PMID 32525701)
- [sodium arsenate results in increased abundance of Arsenic] which results in decreased expression of KPRP mRNA (PMID 32525701)
- METTL3 protein promotes the reaction [sodium arsenate results in increased expression of KRT1 protein] (PMID 35363433)
- [sodium arsenate results in increased abundance of Arsenic] which results in decreased expression of KRT1 mRNA (PMID 32525701)
- METTL3 protein promotes the reaction [sodium arsenate results in increased expression of KRT10 protein] (PMID 35363433)
- [sodium arsenate results in increased abundance of Arsenic] which results in decreased expression of KRT10 mRNA (PMID 32525701)
- [sodium arsenate results in increased abundance of Arsenic] which results in decreased expression of KRT15 mRNA (PMID 32525701)
- [sodium arsenate results in increased abundance of Arsenic] which results in decreased expression of KRT2 mRNA (PMID 32525701)
- [sodium arsenate results in increased abundance of Arsenic] which results in decreased expression of KRT27 mRNA (PMID 32525701)
- [sodium arsenate results in increased abundance of Arsenic] which results in decreased expression of KRT37 mRNA (PMID 32525701)
- [sodium arsenate results in increased abundance of Arsenic] which results in decreased expression of KRT77 mRNA (PMID 32525701)
- [sodium arsenate results in increased abundance of Arsenic] which results in decreased expression of KRT78 mRNA (PMID 32525701)
- [sodium arsenate results in increased abundance of Arsenic] which results in decreased expression of KRT79 mRNA (PMID 32525701)
- [sodium arsenate results in increased abundance of Arsenic] which results in decreased expression of KRT80 mRNA (PMID 32525701)
- [sodium arsenate results in increased abundance of Arsenic] which results in increased expression of LAMA1 mRNA (PMID 32525701)
- [sodium arsenate results in increased abundance of Arsenic] which results in decreased expression of LCE1A mRNA (PMID 32525701)
- [sodium arsenate results in increased abundance of Arsenic] which results in decreased expression of LCE1B mRNA (PMID 32525701)
- [sodium arsenate results in increased abundance of Arsenic] which results in decreased expression of LCE1C mRNA (PMID 32525701)
- [sodium arsenate results in increased abundance of Arsenic] which results in decreased expression of LCE1D mRNA (PMID 32525701)
- [sodium arsenate results in increased abundance of Arsenic] which results in decreased expression of LCE1E mRNA (PMID 32525701)
- [sodium arsenate results in increased abundance of Arsenic] which results in decreased expression of LCE1F mRNA (PMID 32525701)
- [sodium arsenate results in increased abundance of Arsenic] which results in decreased expression of LCE2A mRNA (PMID 32525701)
- [sodium arsenate results in increased abundance of Arsenic] which results in decreased expression of LCE2B mRNA (PMID 32525701)
- [sodium arsenate results in increased abundance of Arsenic] which results in decreased expression of LCE2C mRNA (PMID 32525701)
- [sodium arsenate results in increased abundance of Arsenic] which results in decreased expression of LCE2D mRNA (PMID 32525701)
- [sodium arsenate results in increased abundance of Arsenic] which results in decreased expression of LCE3A mRNA (PMID 32525701)
- [sodium arsenate results in increased abundance of Arsenic] which results in decreased expression of LCE3C mRNA (PMID 32525701)
- [sodium arsenate results in increased abundance of Arsenic] which results in decreased expression of LCE3E mRNA (PMID 32525701)
- [sodium arsenate results in increased abundance of Arsenic] which results in decreased expression of LCE4A mRNA (PMID 32525701)
- [sodium arsenate results in increased abundance of Arsenic] which results in decreased expression of LCE6A mRNA (PMID 32525701)
- [sodium arsenate results in increased abundance of Arsenic] which results in increased expression of LEP mRNA (PMID 32525701)
- [sodium arsenate results in increased abundance of Arsenic] which results in decreased expression of LGALS7 mRNA (PMID 32525701)
- [sodium arsenate results in increased abundance of Arsenic] which results in decreased expression of LGALS7B mRNA (PMID 32525701)
- [sodium arsenate results in increased abundance of Arsenic] which results in decreased expression of LGALSL mRNA (PMID 32525701)
- [sodium arsenate results in increased abundance of Arsenic] which results in decreased expression of LIPK mRNA (PMID 32525701)
- [sodium arsenate results in increased abundance of Arsenic] which results in decreased expression of LIPM mRNA (PMID 32525701)
- [sodium arsenate results in increased abundance of Arsenic] which results in decreased expression of LIPN mRNA (PMID 32525701)
- [sodium arsenate results in increased abundance of Arsenic] which results in decreased expression of LITATS1 mRNA (PMID 32525701)
- nobiletin inhibits the reaction [sodium arsenate results in decreased expression of LMNA protein] (PMID 38348393)
- nobiletin inhibits the reaction [sodium arsenate results in decreased expression of LMNB1 protein] (PMID 38348393)
- [sodium arsenate results in increased abundance of Arsenic] which results in decreased expression of LMO7 mRNA (PMID 32525701)
- [sodium arsenate results in increased abundance of Arsenic] which results in decreased expression of LMTK3 mRNA (PMID 32525701)
- [sodium arsenate results in increased abundance of Arsenic] which results in increased expression of LOX mRNA (PMID 32525701)
- [sodium arsenate results in increased abundance of Arsenic] which results in decreased expression of LRP3 mRNA (PMID 32525701)
- [sodium arsenate results in increased abundance of Arsenic] which results in increased expression of LRP8 mRNA (PMID 32525701)
- [sodium arsenate results in increased abundance of Arsenic] which results in decreased expression of LRRC20 mRNA (PMID 32525701)
- [sodium arsenate results in increased abundance of Arsenic] which results in increased expression of LSMEM1 mRNA (PMID 32525701)
- [sodium arsenate results in increased abundance of Arsenic] which results in decreased expression of LY6G6C mRNA (PMID 32525701)
- [sodium arsenate results in increased abundance of Arsenic] which results in increased expression of LY96 mRNA (PMID 32525701)
- [sodium arsenate results in increased abundance of Arsenic] which results in increased expression of LYN mRNA (PMID 32525701)
- [sodium arsenate results in increased abundance of Arsenic] which results in decreased expression of LYNX1 mRNA (PMID 32525701)
- [sodium arsenate results in increased abundance of Arsenic] which results in decreased expression of LYPD2 mRNA (PMID 32525701)
- [sodium arsenate results in increased abundance of Arsenic] which results in decreased expression of LYPD3 mRNA (PMID 32525701)
- [sodium arsenate results in increased abundance of Arsenic] which results in decreased expression of LYPD5 mRNA (PMID 32525701)
- [sodium arsenate results in increased abundance of Arsenic] which results in decreased expression of LYPD6B mRNA (PMID 32525701)
- [sodium arsenate results in increased abundance of Arsenic] which results in decreased expression of MAFB mRNA (PMID 32525701)
- [sodium arsenate results in increased abundance of Arsenic] which results in increased expression of MAFF mRNA (PMID 32525701)
- [sodium arsenate results in increased abundance of Arsenic] which results in decreased expression of MAL mRNA (PMID 32525701)
- [sodium arsenate results in increased abundance of Arsenic] which results in decreased expression of MAL2 mRNA (PMID 32525701)
- nobiletin inhibits the reaction [sodium arsenate results in increased expression of MAP1LC3B mRNA] (PMID 38348393)
- [sodium arsenate results in increased abundance of Arsenic] which results in increased expression of and results in increased lipidation of MAP1LC3B protein (PMID 32525701)
- [sodium arsenate results in increased abundance of Arsenic] which results in increased expression of MAP3K21 mRNA (PMID 32525701)
- [sodium arsenate results in increased abundance of Arsenic] which results in decreased expression of MAP3K8 mRNA (PMID 32525701)
- [sodium arsenate results in increased abundance of Arsenic] which results in increased expression of MAPK8IP3 mRNA (PMID 32525701)
- [sodium arsenate results in increased abundance of Arsenic] which results in increased expression of MARVELD3 mRNA (PMID 32525701)
- [sodium arsenate results in increased abundance of Arsenic] which results in decreased expression of MAS1LP1 mRNA (PMID 32525701)
- [sodium arsenate results in increased abundance of Arsenic] which results in increased expression of MBNL2 mRNA (PMID 32525701)
- [sodium arsenate results in increased abundance of Arsenic] which results in increased expression of MBP mRNA (PMID 32525701)
- [sodium arsenate results in increased abundance of Arsenic] which results in increased expression of MCRIP2 mRNA (PMID 32525701)
- [sodium arsenate results in increased abundance of Arsenic] which results in increased expression of ME1 mRNA (PMID 32525701)
- [sodium arsenate results in increased abundance of Arsenic] which results in decreased expression of MED27 mRNA (PMID 32525701)
- [sodium arsenate results in increased abundance of Arsenic] which results in decreased expression of MEG3 mRNA (PMID 32525701)
- [sodium arsenate results in increased abundance of Arsenic] which results in decreased expression of METRNL mRNA (PMID 32525701)
- nobiletin inhibits the reaction [sodium arsenate results in decreased expression of MFF protein] (PMID 38348393)
- nobiletin inhibits the reaction [sodium arsenate results in increased expression of MFN2 protein] (PMID 38348393)
- [sodium arsenate results in increased abundance of Arsenic] which results in decreased expression of MFSD6 mRNA (PMID 32525701)
- nobiletin inhibits the reaction [sodium arsenate results in decreased expression of MGRN1 protein] (PMID 38348393)
- [sodium arsenate results in increased abundance of Arsenic] which results in increased expression of MGST1 mRNA (PMID 32525701)
- [sodium arsenate results in increased abundance of Arsenic] which results in increased expression of MICB mRNA (PMID 32525701)
- [sodium arsenate results in increased abundance of Arsenic] which results in decreased expression of MINDY1 mRNA (PMID 32525701)
- nobiletin inhibits the reaction [sodium arsenate results in decreased expression of MIPEP protein] (PMID 38348393)
- [sodium arsenate results in increased abundance of Arsenic] which results in increased expression of MIR21 mRNA (PMID 32525701)
- [sodium arsenate results in increased abundance of Arsenic] which results in increased expression of MIR221 mRNA (PMID 32525701)
- [sodium arsenate results in increased abundance of Arsenic] which results in increased expression of MIR22HG mRNA (PMID 32525701)
- nobiletin inhibits the reaction [sodium arsenate results in decreased expression of MIR302B mRNA] (PMID 38348393)
- nobiletin inhibits the reaction [sodium arsenate results in decreased expression of MIR302C mRNA] (PMID 38348393)
- nobiletin promotes the reaction [sodium arsenate results in increased expression of MIR509-3 mRNA] (PMID 38348393)
- nobiletin inhibits the reaction [sodium arsenate results in decreased expression of MIR589 mRNA] (PMID 38348393)
- [sodium arsenate results in increased abundance of Arsenic] which results in increased expression of MKNK2 mRNA (PMID 32525701)
- [sodium arsenate results in increased abundance of Arsenic] which results in increased expression of MME mRNA (PMID 32525701)
- [sodium arsenate results in increased abundance of Arsenic] which results in increased expression of MOSMO mRNA (PMID 32525701)
- [sodium arsenate results in increased abundance of Arsenic] which results in decreased expression of MOXD1 mRNA (PMID 32525701)
- [sodium arsenate results in increased abundance of Arsenic] which results in decreased expression of MPZL2 mRNA (PMID 32525701)
- [sodium arsenate results in increased abundance of Arsenic] which results in decreased expression of MRAP2 mRNA (PMID 32525701)
- nobiletin inhibits the reaction [sodium arsenate results in decreased expression of MRPL21 protein] (PMID 38348393)
- nobiletin inhibits the reaction [sodium arsenate results in increased expression of MRPL28 protein] (PMID 38348393)
- nobiletin inhibits the reaction [sodium arsenate results in decreased expression of MRPL40 protein] (PMID 38348393)
- nobiletin inhibits the reaction [sodium arsenate results in decreased expression of MRPL45 protein] (PMID 38348393)
- nobiletin inhibits the reaction [sodium arsenate results in increased expression of MRPS30 protein] (PMID 38348393)
- [sodium arsenate results in increased abundance of Arsenic] which results in increased expression of MSANTD3 mRNA (PMID 32525701)
- [sodium arsenate results in increased abundance of Arsenic] which results in increased expression of MT1E mRNA (PMID 32525701)
- [sodium arsenate results in increased abundance of Arsenic] which results in increased expression of MT1F mRNA (PMID 32525701)
- [sodium arsenate results in increased abundance of Arsenic] which results in increased expression of MT1G mRNA (PMID 32525701)
- [sodium arsenate results in increased abundance of Arsenic] which results in increased expression of MT1H mRNA (PMID 32525701)
- [sodium arsenate results in increased abundance of Arsenic] which results in increased expression of MT1IP mRNA (PMID 32525701)
- [sodium arsenate results in increased abundance of Arsenic] which results in increased expression of MT1M mRNA (PMID 32525701)
- [sodium arsenate results in increased abundance of Arsenic] which results in increased expression of MT1P3 mRNA (PMID 32525701)
- [sodium arsenate results in increased abundance of Arsenic] which results in decreased expression of MTMR11 mRNA (PMID 32525701)
- [sodium arsenate results in increased abundance of Arsenic] which results in increased expression of MTUS1 mRNA (PMID 32525701)
- [sodium arsenate results in increased abundance of Arsenic] which results in decreased expression of MUC15 mRNA (PMID 32525701)
- [sodium arsenate results in increased abundance of Arsenic] which results in decreased expression of MUCL1 mRNA (PMID 32525701)
- [sodium arsenate results in increased abundance of Arsenic] which results in decreased expression of MXRA5 mRNA (PMID 32525701)
- [sodium arsenate results in increased abundance of arsenic acid] which results in decreased expression of MYB mRNA (PMID 38630284)
- MYCN protein results in decreased susceptibility to sodium arsenate (PMID 10348353)
- [sodium arsenate results in increased abundance of Arsenic] which results in decreased expression of MYL5 mRNA (PMID 32525701)
- [sodium arsenate results in increased abundance of arsenic acid] which results in decreased expression of NAA80 mRNA (PMID 38630284)
- [sodium arsenate results in increased abundance of Arsenic] which results in decreased expression of NCCRP1 mRNA (PMID 32525701)
